# RutR regulon

Organism: Rhodobacterales bacterium HTCC2654
Source: RegPrecise 3
Regulator type: Transcription factor
Regulation mode: repressor
Size: 14 genes in 6 operons
Method: comparative genomics reconstruction; positions are relative to the first gene's start codon

Regulated operons:
Operon pntD-pntA-pntB-pntC
  Site: TTTTGAACGTCGGGTCAAAT at -186 (score 4.8)
  pntD (RB2654_20923): Predicted nucleoside ABC transporter, substrate-binding protein
  pntA (RB2654_20928): Predicted nucleoside ABC transporter, ATP-binding protein
  pntB (RB2654_20933): Predicted nucleoside ABC transporter, permease protein 1
  pntC (RB2654_20938): Predicted nucleoside ABC transporter, permease protein 2
Operon deoC-ald
  Site: ATTTGACCAAAAGGAAAAAT at -26 (score 5.4)
  deoC (RB2654_10383): Deoxyribose-phosphate aldolase (EC 4.1.2.4)
  ald (RB2654_10378): Aldehyde dehydrogenase (EC 1.2.1.3)
Operon cdd-deoB-add-upp
  Site: ACTGGACCATACGGTCAAAG at -29 (score 5)
  cdd (RB2654_20823): Cytidine deaminase (EC 3.5.4.5)
  deoB (RB2654_20828): Phosphopentomutase (EC 5.4.2.7)
  add (RB2654_20833): Adenosine deaminase (EC 3.5.4.4)
  upp (RB2654_20838): Uracil phosphoribosyltransferase (EC 2.4.2.9)
Operon rutR
  Site: CGTTGATCATCTGGTCAAAT at -61 (score 4.9)
  rutR (RB2654_07801): Transcriptional regulator RutR of pyrimidine catabolism, TetR family
Operon pydX-pydX
  Site: TTTTTACCAATTGATAAAAA at -337 (score 6.1)
  pydX (RB2654_14990): Pyridine nucleotide-disulphide oxidoreductase associated with reductive pyrimidine catabolism
  pydX (RB2654_14980): Pyridine nucleotide-disulphide oxidoreductase associated with reductive pyrimidine catabolism
Operon pydC
  Site: ATTTAACCGAATGGTAAAAA at -233 (score 5.8)
  pydC (RB2654_14955): Beta-ureidopropionase (EC 3.5.1.6)

Biological process: Pyrimidine utilization
Effector: Uracil
Regulator family: TetR
Regulator locus tag: RB2654_07801
Regulog: RutR - Rhodobacterales
